MNXR186294: reaction in the MetaNetX namespace

Reaction: H(+) (MNXM1) + ADP (MNXM40333) + Caseins (MNXM497010) + phosphate (MNXM9) = ATP (MNXM3) + General-Protein-Substrates (MNXM733325) + H2O (WATER)
Mass and charge balanced.
Compounds:
- H(+) (MNXM1; mnx:PROTON), H, charge 1, SMILES [H+]
- ADP (MNXM40333; chebi:456216), C10H12N5O10P2, charge -3, SMILES NC1=NC=NC2=C1N=CN2[C@@H]1O[C@H](COP(=O)([O-])OP(=O)([O-])[O-])[C@@H](O)[C@H]1O
- Caseins (MNXM497010; seedM:cpd26680), C4H5N2O3*4, charge 1, SMILES [*][NH2+][C@@H]([*])C(=O)N[C@@H]([*])C(=O)O[*]
- phosphate (MNXM9; chebi:43474), HO4P, charge -2, SMILES [H]OP(=O)([O-])[O-]
- ATP (MNXM3; chebi:30616), C10H12N5O13P3, charge -4, SMILES NC1=NC=NC2=C1N=CN2[C@@H]1O[C@H](COP(=O)([O-])OP(=O)([O-])OP(=O)([O-])[O-])[C@@H](O)[C@H]1O
- General-Protein-Substrates (MNXM733325; seedM:cpd27149), C4H5N2O3*4, charge 1, SMILES [*][NH2+][C@@H]([*])C(=O)N[C@@H]([*])C(=O)O[*]
- H2O (WATER; mnx:WATER), H2O, charge 0, SMILES [H]O[H]
EC numbers: 5.6.1.i

The same reaction in each source database:
- ModelSEED rxn45423: H2O + ATP + General-Protein-Substrates = ADP + Phosphate + H+ + Caseins
